Organism: Methanosphaera stadtmanae (strain ATCC 43021 / DSM 3091 / JCM 11832 / MCB-3)

Sub-pathway: AMP from IMP
Step 1 of 2: Adenylosuccinate synthetase, gene purA (Msp_0986), UniProt Q2NFM9, EC 6.3.4.4
  IMP + L-aspartate + GTP = N(6)-(1,2-dicarboxyethyl)-AMP + GDP + phosphate + 2 H(+) [RHEA:15753]
  Cofactors: Mg(2+)
  Location: Cytoplasm
  Evidence for the pathway: by sequence model

Pathway: AMP biosynthesis via de novo pathway (purine metabolism) in Methanosphaera stadtmanae (strain ATCC 43021 / DSM 3091 / JCM 11832 / MCB-3).
